Automatic matches of the figure's words to Homo sapiens gene names (unchecked): ARF6, CDH1, HBEGF, EGF, EGFR, LRRK2, BLK, IGF2, GPNMB

Caption: A molecular mechanism model for lncRNAs involved in the tumorigenesis of human TNBC. a lincRNA-RoR as a miR-145 inhibitor (oncogene miRNA). b MALAT1 as a competitive endogenous RNA of miR-1 (tumor suppressor miRNA). c LINK-A as a component of ribonucleoprotein complexes, example shows the regulations of HIF1α pathway. ARF6 ADP-ribosylation factor 6, UTR 3′ untranslated region 3, RISC RNA-induced silencing complex, HB-EGF heparin-binding EGF-like growth factor, EGFR epidermal growth factor receptor, GPNMB transmembrane glycoprotein NMB, BLK B lymphocyte kinase, LRRK2 leucine-rich repeat kinase 2, HIF1α hypoxia-inducible factor 1-alpha, vascular endothelial growth factor VEGF, iNOS inducible nitric oxide synthase, IGF-2 insulin-like growth factor 2, RNP ribonucleoprotein
Paper: Correction to: Long non-coding RNAs: implications in targeted diagnoses, prognosis, and improved therapeutic strategies in human non- and triple-negative breast cancer. Rubén Rodríguez Bautista, et al. Clin Epigenetics. 2018;10:106. PMC6083633, F2
Pathway figure: Molecular mechanism model for lncRNAs involved in the tumorigenesis of human TNBC
